Relations of Homo sapiens MIR512-2 in Comparative Toxicogenomics Database, through Pathway Commons

MIR512-2 is affected by chromium(6+) [PMID 35101437].